Organism: Mus musculus

Ligands in cell-cell communication lists:
- Cdh2 (Cadherin-2): listed by NicheNet v1; predicted
- Ctnnb1 (Catenin beta-1): listed by Ding 2016
- Wnt3 (Proto-oncogene Wnt-3): listed by NicheNet v1; predicted
- Wnt3a (Protein Wnt-3a): listed by NicheNet v1; predicted

Receptor: Ptpro
Protein name: Receptor-type tyrosine-protein phosphatase O